MNXR198143: reaction in the MetaNetX namespace

Reaction: scyllo-inosose = D-2,3-diketo-4-deoxy-epi-inositol + H2O
Mass and charge balanced.
Compounds:
- scyllo-inosose (MNXM1102164; chebi:17811), C6H10O6, charge 0, SMILES O=C1[C@@H](O)[C@H](O)[C@@H](O)[C@H](O)[C@H]1O
- D-2,3-diketo-4-deoxy-epi-inositol (MNXM1371003; chebi:4077), C6H8O5, charge 0, SMILES O=C1C(O)=C[C@@H](O)[C@H](O)[C@H]1O
- H2O (WATER; mnx:WATER), H2O, charge 0, SMILES [H]O[H]

The same reaction in each source database:
- KEGG R05659: 2,4,6/3,5-Pentahydroxycyclohexanone <=> D-2,3-Diketo 4-deoxy-epi-inositol + H2O
